# ArcR regulon

Organism: Staphylococcus haemolyticus JCSC1435
Source: RegPrecise 3
Regulator type: Transcription factor
Regulation mode: activator
Size: 3 genes in 1 operons
Method: comparative genomics reconstruction; positions are relative to the first gene's start codon

Regulated operons:
Operon arcA-arcD-arcR
  Site: ATGTGAAAACAATCACAT at -76 (score 5.9)
  arcA (SH0367): arginine deiminase
  arcD (SH0368): arginine/ornithine antiporter
  arcR (SH0369): transcription regulator of arginine catabolism, Crp/Fnr family

Biological process: Arginine degradation
Effector: Arginine
Regulator family: CRP
Regulator locus tag: SH0369
Regulog: ArcR - Staphylococcaceae
